sulfoacetaldehyde degradation I

2 reactions in ModelSEED biochemistry, ordered through shared intermediates.

1. acetyl-CoA:phosphate acetyltransferase (rxn00173): Phosphate + Acetyl-CoA <=> CoA + Acetylphosphate. EC 2.3.1.8; dG'0 2.9 +/- 0.2 kcal/mol (openTECR)
2. acetyl-phosphate:sulfite S-acetyltransferase (acyl-phosphate hydrolysing, 2-oxoethyl-forming) (rxn03923): Phosphate + Sulfoacetaldehyde => Sulfite + Acetylphosphate. EC 2.3.3.15

Classes: Sulfoacetaldehyde Degradation; Taurine Degradation; Sulfolactate Degradation; Nitrogen Compound Metabolism; Sulfur Compound Metabolism; Inorganic Nutrient Metabolism; Degradation/Utilization/Assimilation

Contained in: sulfolactate degradation II; superpathway of taurine degradation; superpathway of sulfolactate degradation